A drug

Properties
  Formula: C19H23NO. C7H7ClN4O2
  Exact mass: 495.2037
  Mol weight: 496.00

Efficacy
  Antiallergic, H1 receptor antagonist

Targets
  HRH1

Pathways of the targets
  Neuroactive ligand-receptor interaction (hsa04080)
  Inflammatory mediator regulation of TRP channels (hsa04750)

Interactions
  Drug interaction

Class
  Anti-allergic agent
  DG01557  Histamine receptor antagonist
  DG01482  Histamine receptor H1 antagonist
  Respiratory system agent
  DG01616  Xanthine derivative

This drug is Diphenylpyraline teoclate (JAN).
KEGG drug D01627
Also called: Piprinhydrinate; Plokon (TN)

Classification
  Anatomical Therapeutic Chemical (ATC) classification > R RESPIRATORY SYSTEM > R06 ANTIHISTAMINES FOR SYSTEMIC USE > R06A ANTIHISTAMINES FOR SYSTEMIC USE > R06AA Aminoalkyl ethers > R06AA07 Diphenylpyraline
  Risk category of Japanese OTC drugs > Second-class OTC drugs > Inorganic and organic chemicals > Diphenylpyraline
  Risk category of Japanese OTC drugs > Third-class OTC drugs > Inorganic and organic chemicals > Diphenylpyraline
  Drug groups > Anti-allergic agent > DG01557  Histamine receptor antagonist > DG01482  Histamine receptor H1 antagonist > DG01094  Diphenylpyraline
  Drug groups > Respiratory system agent > DG01616  Xanthine derivative > DG01094  Diphenylpyraline
  Target-based classification of drugs > G Protein-coupled receptors > Rhodopsin family > Histamine > HRH1

Comment
  ATC code: R06AA07
  Chemical structure group: DG01094

Cross-references
  CAS: 606-90-6
  PubChem: 7848690
  LigandBox: D01627
  NIKKAJI: J1.451.292F
